D-allose transport system permease protein AlsC (alsC, b4086, UniProt P32720)

Organism: Escherichia coli K-12 MG1655
Location: Cell inner membrane; Multi-pass membrane protein
General function: Involved in transporter activity
Specific function: Part of the binding-protein-dependent transport system AlsBAC for D-allose; probably responsible for the translocation of the substrate across the membrane

Reactions:
D-allopyranose + Adenosine triphosphate + Water => D-allopyranose + Adenosine diphosphate + Hydrogen ion + Phosphate + ADP

Metabolites:
Adenosine triphosphate; ADP; D-allopyranose; D-Allose; Hydrogen ion; Phosphate; Ribose; Water

Gene Ontology:
Component: cell part; membrane
Function: transporter activity
Process: establishment of localization; transport

References:
PMID 8265357, PMID 9278503, PMID 7610040, PMID 15919996, PMID 16738553, PMID 9401019